Reaction: NADH (MNXM10) + H(+) (MNXM1) + 5beta-dihydrocorticosterone (MNXM3432) = Tetrahydrocorticosterone (MNXM734405) + NAD(+) (MNXM8)
Mass and charge balanced.
Compounds:
- NADH (MNXM10; chebi:57945), C21H27N7O14P2, charge -2, SMILES NC(=O)C1=CN([C@@H]2O[C@H](COP(=O)([O-])OP(=O)([O-])OC[C@H]3O[C@@H](N4C=NC5=C4N=CN=C5N)[C@H](O)[C@@H]3O)[C@@H](O)[C@H]2O)C=CC1
- H(+) (MNXM1; mnx:PROTON), H, charge 1, SMILES [H+]
- 5beta-dihydrocorticosterone (MNXM3432; chebi:86381), C21H32O4, charge 0, SMILES C[C@]12CCC(=O)C[C@H]1CC[C@@H]1[C@@H]2[C@@H](O)C[C@]2(C)[C@@H](C(=O)CO)CC[C@@H]12
- Tetrahydrocorticosterone (MNXM734405; chebi:9481), C21H34O4, charge 0, SMILES C[C@]12CC[C@@H](O)C[C@H]1CC[C@@H]1[C@@H]2[C@@H](O)C[C@]2(C)[C@@H](C(=O)CO)CC[C@@H]12
- NAD(+) (MNXM8; chebi:57540), C21H26N7O14P2, charge -1, SMILES NC(=O)C1=CC=C[N+]([C@@H]2O[C@H](COP(=O)([O-])OP(=O)([O-])OC[C@H]3O[C@@H](N4C=NC5=C4N=CN=C5N)[C@H](O)[C@@H]3O)[C@@H](O)[C@H]2O)=C1

The same reaction in each source database:
- KEGG: Tetrahydrocorticosterone + NAD+ <=> 11beta,21-Dihydroxy-5beta-pregnane-3,20-dione + NADH + H+
- ModelSEED: NAD + Tetrahydrocorticosterone = NADH + H+ + 5beta-Pregnane-11beta,21-diol-3,20-dione

Names: tetrahydrocorticosterone:NAD+ oxidoreductase (B-specific); Tetrahydrocorticosterone:NAD+ oxidoreductase (B-specific); R04837; 3alpha-hydroxysteroid 3-dehydrogenase (Si-specific)
EC numbers: 1.1.1.50 (3alpha-hydroxysteroid 3-dehydrogenase (Si-specific))
Source identifiers: KEGG R04837, ModelSEED rxn03307
MetaNetX MNXR109154
